MNXR166853: sn-1-specific diacylglycerol lipase

Reaction: a 1,2-diacyl-sn-glycerol + H2O = a fatty acid + a 2-acylglycerol
Not balanced or not checked.
EC numbers: 3.1.1.116 (sn-1-specific diacylglycerol lipase)

The same reaction in each source database:
- Rhea 33275: a 1,2-diacyl-sn-glycerol + H2O = a 2-acylglycerol + a fatty acid + H(+)
